Control of T Cell Metabolism by Cytokines and Hormones
Control of T Cell Metabolism by Cytokines and Hormones. Emma L. Bishop, et al. Front Immunol. 2021;12:653605. PMC8076900, F1

Effects of cytokine signaling on T cell metabolism. IL-2 bound to the IL-2 receptor (IL-2R) is able to promote the activity of mTOR through PDK in CD8+ T cells and PI3K/Akt in CD4+ T cells. IL-2 promotes the expression of SLC7A5 at the cell surface leading to influx of amino acids, further promoting the activity of mTOR and glycolysis. IL-7 also signals through the PI3K/Akt/mTOR pathway, as well as promoting GLUT1 expression to sustain glycolysis. In CD8+ memory T cells, IL-7 increases glycerol uptake and triacylglycerol (TAG) synthesis to enhance fatty acid oxidation (FAO). IL-15 and IL-21 have very similar action in promoting antioxidant production, FAO, mitochondrial biogenesis, and oxidative phosphorylation (OXPHOS) in T cells. IL-15 and IL-21 have also been shown to increase mTOR activity in CD8+ memory T cells and Tregs, respectively. IL-1β drives mTOR activity and glycolysis in CD4+ T cells, typically promoting a Th17 cell phenotype. The anti-inflammatory cytokine TGF-β inhibits glycolysis in CD4+ T cells via the PI3K/Akt/mTOR pathway and inhibits OXPHOS in CD4+ memory T cells. Created with Biorender.com.

Text mining of the figure suggests these Homo sapiens genes: SLC7A5, IL7R, MTOR, IL21R
Text mining of the figure suggests these Mus musculus genes: Slc7a5, Il7r, Tag, Mtor, Il21r
